Compound: Cornudentanone
KEGG compound C10320

Properties:
- Formula: C22H34O5
- Exact mass: 378.2406
- Mol weight: 378.50

Classification:
- Lipids > FA  Fatty acyls > FA07 Fatty esters > FA0701 Wax monoesters

Cross-references:
- CAS: 110979-06-1
- PubChem: 12506
- ChEBI: 3885
- LIPIDMAPS: LMFA07010822
- KNApSAcK: C00002810
- NIKKAJI: J2.773.066C
